Organism: Homo sapiens

Regulation collected from pathway and interaction resources:
1. KLF11 (Krueppel-like factor 11) activates [this gene product] [BioGRID, Cui2007, HPRD, SIGNOR, SPIKE, Wang; PMID 12006497, 15300592, 11438660, 16713569]
2. CSNK2A2 (Casein kinase II subunit alpha') acts on [this gene product] [HINT, NetworKIN; PMID 32707033, 35271311, 17570479]
3. KLF10 (Krueppel-like factor 10) activates [this gene product] [BioGRID, HINT, SIGNOR; PMID 24944246, 11438660]
4. KLF16 (Krueppel-like factor 16) activates [this gene product] [HINT, HPRD, SIGNOR; PMID 11438660, 12036432]
5. PHF12 (PHD finger protein 12) activates [this gene product] [HINT, HPRD, Lit-BM-17, SIGNOR; PMID 11390640, 21440557]
6. KLF13 (Krueppel-like factor 13) activates [this gene product] [SIGNOR; PMID 11438660]
7. KLF9 (Krueppel-like factor 9) activates [this gene product] [SIGNOR; PMID 11438660]
8. NFX1 (Transcriptional repressor NF-X1) activates [this gene product] [SIGNOR; PMID 18505829]
9. Signalling regulators without a cited paper, each acts on [this gene product]: CHEK1 [PhosphoSite, iPTMnet]
10. Signalling regulators without a cited paper, each activates [this gene product]: SRC [Cui2007, Wang]
11. ESR1 (Estrogen receptor) induces transcription of [this gene product] [ExTRI, NTNU.Curated, PAZAR, DoRothEA confidence D; PMID 20920219]
12. FOXK2 (Forkhead box protein K2) induces transcription of [this gene product] [TRRUST, DoRothEA confidence D; PMID 24748658]
13. hsa-miR-183 targets the mRNA of [this gene product] [miRTarBase; PMID 35247910]
14. hsa-miR-183* targets the mRNA of [this gene product] [miRTarBase; PMID 35247910]
15. hsa-miR-202-3p targets the mRNA of [this gene product] [ncRDeathDB; PMID 25611699]
16. hsa-miR-202-5p targets the mRNA of [this gene product] [ncRDeathDB; PMID 25611699]
17. hsa-miR-210-3p targets the mRNA of [this gene product] [ncRDeathDB; PMID 25481483]
18. hsa-miR-210-5p targets the mRNA of [this gene product] [ncRDeathDB; PMID 25481483]
19. Small molecules without a cited paper, each acts on [this gene product]: 3657 [CancerDrugsDB]
20. Phosphorylation at Thr434 by CHEK1 [PhosphoSite]
21. Binding partners, no direction known: BCL6 [HINT, HPRD, Lit-BM-17, SPIKE; PMID 16147992, 9753732, 9765306, 17145710]; BRMS1 [BioGRID, HINT, HPRD; PMID 23390556, 15451426, 21258344]; CBFA2T2 [HPRD, SPIKE; PMID 12242670, 16713569]; CTBP1 [HPRD, Wang; PMID 10766745]; DACH1 [HPRD, SPIKE; PMID 14525983, 17145710]; DHX30 [HPRD, SPIKE; PMID 17255935]; HBP1 [HPRD, Lit-BM-17; PMID 15235594]; HCFC1 [BioGRID, HPRD, IntAct, Lit-BM-17, SPIKE; PMID 20126307, 15199122, 12670868, 17145710]; HDAC1 [BioGRID, HINT, HPRD, IntAct, NetPath, Wang; PMID 15695521, 10220385, 15451426, 16331260, 17956988, 21258344, 23752268, 25314079, 26496610, 33961781, 35271311, 9150133, 9150134, 11682623, 12612053]; HDAC2 [BioGRID, Cui2007, HINT, HPRD, IntAct, SPIKE, Wang; PMID 14749338, 16254079, 21258344, 23752268, 25314079, 35271311, 15451426, 9150134]; HEY2 [Cui2007, HPRD, NetPath, SPIKE, Wang; PMID 11486045]; HTT [HINT, HPRD, IntAct, SPIKE; PMID 10823891, 32814053, 17145710]; ING2 [HINT, IntAct; PMID 20676127, 33961781]; MAD1L1 [HPRD, SPIKE; PMID 11106735, 16713569]; MBD2 [HPRD, Lit-BM-17; PMID 10950960]; MECP2 [BioGRID, HINT, HPRD; PMID 10773092, 15322089, 23770565, 9620804, 11441023]; MEN1 [SPIKE; PMID 16997566]; MNT [HPRD, Lit-BM-17, SPIKE; PMID 9184233]; MXD1 [BioGRID, HINT, HPRD, Lit-BM-17; PMID 11106735, 20547842, 7889570, 15235594, 33961781, 26186194]; NCOA2 [Cui2007, Wang]; NCOR1 [KEGG, SPIKE, Wang; PMID 16713569]; NR2E3 [HPRD, SPIKE; PMID 17255935]; OGT [HPRD, Lit-BM-17; PMID 12150998, 16505006]; PA2G4 [HPRD, IntAct; PMID 16254079]; RBBP4 [HINT, HPRD, Wang; PMID 21258344, 33961781, 9651585, 12943729, 15451426, 9150135]; RBBP7 [HINT, HPRD, SPIKE, Wang; PMID 17255935, 33961781, 9651585, 15451426]; RUNX1T1 [BioGRID, HPRD, SPIKE; PMID 11150306, 12874834, 16713569]; SAP18 [HPRD, NetPath, Wang; PMID 11960000]; SAP30 [HINT, HPRD, Lit-BM-17, Wang; PMID 15451426, 16820529, 21258344, 21676866, 26496610, 33961781, 9651585, 10444591, 11118440, 11283269, 11390640, 11784859, 12453419, 12724404, 9702189, 9790534]; SAP30L [BioGRID, HINT; PMID 18070604, 16820529, 21258344]
22. Binding partners, no direction known: SFPQ [HPRD, SPIKE; PMID 11259580, 17145710]; SIN3B [HINT, Wang; PMID 26496610, 33961781]; SKI [HINT, HPRD, IntAct, SPIKE, Wang; PMID 10049357, 10823891, 11430826, 14525983, 17145710]; SUDS3 [HINT, Lit-BM-17; PMID 11909966, 33961781, 12724404, 26186194]; SUFU [NetPath, Wang; PMID 11960000]; TAL1 [HINT, HPRD; PMID 10688671, 11118214]; TGIF1 [CancerCellMap, Cui2007, HINT, HPRD, Lit-BM-17, NetPath, Wang; PMID 11416139, 11682623]; TP53 [HINT, HPRD, SPIKE; PMID 10521394, 10823891, 11359905, 16713569]; UBE2D1 [Cui2007, Wang]; ZBTB16 [HINT, HPRD, Lit-BM-17; PMID 11719366, 9486654, 9627120, 9765306, 24821727]

Intercellular roles and location: intracellular
NetPath pathways: Androgen receptor (AR); Hedgehog; Notch; Thymic stromal lymphopoietin (TSLP)

Target: SIN3A
Identifier: Q96ST3
Protein name: Paired amphipathic helix protein Sin3a